C1a-C1b:*-O1a:C2b-C2b
KEGG reaction class RC03588 (atom-type changes at the reaction centre, the different atoms and the matched atoms)

Substrate-product pairs:
- Norfluorocurarine / 18-Hydroxynorfluorocurarine

Reactions:
- Norfluorocurarine + [Reduced NADPH---hemoprotein reductase] + Oxygen <=> 18-Hydroxynorfluorocurarine + [Oxidized NADPH---hemoprotein reductase] + H2O (R13332)

Pathways:
- Indole alkaloid biosynthesis (rn00901)
- Metabolic pathways (rn01100)
- Biosynthesis of secondary metabolites (rn01110)

Orthologs:
- norfluorocurarine 18-hydroxylase [EC:1.14.14.188] (K27782)
